KLF15 (Kruppel-like factor 15)
Signalling relations curated in SPIKE. Organism: Homo sapiens.

- Upstream: CREB1 activates (+) KLF15 by transcription regulation. CREB1 TF target genes [Sherman 2010, PMID 20864035]
- Upstream: MIR133B inhibits (-) KLF15. Real-Time RT-PCR [Horie 2009, PMID 19720047]
- Upstream: PPARG activates (+) KLF15 by transcription regulation [Okamura 2010, PMID 20592862]